A glycan

## Properties
Mass: 570.5
Composition: (GalNAc)1 (GlcNAc)1 (LFuc)1

## Classification
Glycan epitopes [br08111.html]

Name of this glycan: Fucosylated LacdiNAc
KEGG glycan G01594
Also called: (GalNAc)1 (GlcNAc)1 (LFuc)1

## Cross-references
CCSD
:
34035
34036
45015
45016
46424
46459
GlyTouCan:
G02240AO
JCGGDB:
JCGG-STR007481

## References
Nyame AK et al. Immunity to schistosomiasis: glycans are potential antigenic targets for immune intervention. Exp Parasitol 104:1-13 (2003) PMID:12932753
